One subsystem of Jerby2010_Liver_Metabolism (BioModels MODEL1009150002), a genome-scale metabolic model of an unnamed organism: 4 reactions and 7 genes.

- UDP-N-acetyl-D-glucosamine [cytoplasm] + UDP-D-glucuronate [cytoplasm] → 2 H+ [cytoplasm] + hyaluronan biosynthesis, precursor 1 [extracellular] + 2 UDP [cytoplasm]. hyaluronan synthase, encoded by (3038.2) or (3036.1) or (3038.1) or (3037.1).
- H2O + hyaluronan → D-Glucuronate + hyaluronan degradation product 1 in the lysosome. beta-glucuronidase, lysosomal, encoded by 2990.1.
- H2O + hyaluronan degradation product 1 → N-Acetyl-D-glucosamine + hyaluronan biosynthesis, precursor 1 in the lysosome. beta-N-acetylhexosaminidase, lysosomal, encoded by (3073.1 and 3074.1) or (3073.1) or (3074.1).
- 2 H2O + hyaluronan biosynthesis, precursor 1 → N-Acetyl-D-glucosamine + D-Glucuronate in the lysosome. beta-glucuronidase, lysosomal, encoded by 2990.1.

Subsystem: Hyaluronan Metabolism